Pathway: 7-cyano-7-deazaguanine biosynthesis
Organism: Photobacterium profundum (strain SS9)

Class: Purine metabolism

Member: 7-cyano-7-deazaguanine synthase, gene queC (PBPRA0968), UniProt Q6LTJ7, EC 6.3.4.20
  7-carboxy-7-carbaguanine + NH4(+) + 2 ATP => 7-cyano-7-carbaguanine + 2 AMP + 2 diphosphate + 2 H(+) [RHEA:27982]
  7-carboxy-7-carbaguanine + ATP + H(+) => 7-carboxyadenylyl-7-carbaguanine + diphosphate [RHEA:85175]
  7-carboxyadenylyl-7-carbaguanine + NH4(+) => 7-amido-7-carbaguanine + AMP + 2 H(+) [RHEA:85179]
  7-amido-7-carbaguanine + ATP => 7-iminomethyladenylyl-7-carbaguanine + diphosphate [RHEA:85183]
  7-iminomethyladenylyl-7-carbaguanine => 7-cyano-7-carbaguanine + AMP + H(+) [RHEA:85187]
  Cofactors: Zn(2+)
  Evidence for the pathway: by sequence model
